MNXR118837: reaction in the MetaNetX namespace

Reaction: S-adenosyl-L-homocysteine + H(+) + cirsilineol = S-adenosyl-L-methionine + cirsiliol
Mass and charge balanced.
Compounds:
- S-adenosyl-L-homocysteine (MNXM1102167; chebi:57856), C14H20N6O5S, charge 0, SMILES NC1=NC=NC2=C1N=CN2[C@@H]1O[C@H](CSCC[C@H]([NH3+])C(=O)[O-])[C@@H](O)[C@H]1O
- H(+) (MNXM1; mnx:PROTON), H, charge 1, SMILES [H+]
- cirsilineol (MNXM46888; chebi:3718), C18H16O7, charge 0, SMILES COC1=C(O)C=CC(C2=CC(=O)C3=C(O)C(OC)=C(OC)C=C3O2)=C1
- S-adenosyl-L-methionine (MNXM1363767; chebi:59789), C15H23N6O5S, charge 1, SMILES C[S+](CC[C@H]([NH3+])C(=O)[O-])C[C@H]1O[C@@H](N2C=NC3=C2N=CN=C3N)[C@H](O)[C@@H]1O
- cirsiliol (MNXM46889; chebi:3719), C17H14O7, charge 0, SMILES COC1=CC2=C(C(=O)C=C(C3=CC(O)=C(O)C=C3)O2)C(O)=C1OC
EC numbers: 2.1.1

The same reaction in each source database:
- MetaCyc RXN-14659: S-adenosyl-L-methionine + cirsiliol => H+ + S-adenosyl-L-homocysteine + cirsilineol
- ModelSEED rxn47033: S-Adenosyl-L-methionine + Cirsiliol = S-Adenosyl-homocysteine + H+ + Cirsilineol
